Curated chemical-gene interactions, Comparative Toxicogenomics Database
Organism: organism not stated

The compound results in decreased activity of protein:
- CDK2 (PMID 14653808)

Compound: olomoucine (MeSH C090046)
